Organism: Staphylococcus epidermidis (strain ATCC 12228 / FDA PCI 1200)

Sub-pathway: L-tryptophan from chorismate
Step 2 of 5: Anthranilate phosphoribosyltransferase, gene trpD (SE_1050), UniProt Q8CSN6, EC 2.4.2.18
  N-(5-phospho-beta-D-ribosyl)anthranilate + diphosphate = 5-phospho-alpha-D-ribose 1-diphosphate + anthranilate [RHEA:11768]
  Cofactors: Mg(2+)
  Function: Catalyzes the transfer of the phosphoribosyl group of 5-phosphorylribose-1-pyrophosphate (PRPP) to anthranilate to yield N-(5'-phosphoribosyl)-anthranilate (PRA).
  Evidence for the pathway: by sequence model
Step 3 of 5: N-(5'-phosphoribosyl)anthranilate isomerase, gene trpF (SE_1052), UniProt Q8CSN5, EC 5.3.1.24
  N-(5-phospho-beta-D-ribosyl)anthranilate = 1-(2-carboxyphenylamino)-1-deoxy-D-ribulose 5-phosphate [RHEA:21540]
  Evidence for the pathway: by sequence model
Step 4 of 5: Indole-3-glycerol phosphate synthase, gene trpC (SE_1051), UniProt Q8CPB2, EC 4.1.1.48
  1-(2-carboxyphenylamino)-1-deoxy-D-ribulose 5-phosphate + H(+) = (1S,2R)-1-C-(indol-3-yl)glycerol 3-phosphate + CO2 + H2O [RHEA:23476]
  Evidence for the pathway: by sequence model
Step 5 of 5: Tryptophan synthase alpha chain, gene trpA (SE_1054), UniProt Q8CPB0, EC 4.2.1.20
  (1S,2R)-1-C-(indol-3-yl)glycerol 3-phosphate + L-serine = D-glyceraldehyde 3-phosphate + L-tryptophan + H2O [RHEA:10532]
  Function: The alpha subunit is responsible for the aldol cleavage of indoleglycerol phosphate to indole and glyceraldehyde 3-phosphate.
  Evidence for the pathway: by sequence model
Step 5 of 5: Tryptophan synthase beta chain, gene trpB (SE_1053), UniProt Q8CPB1, EC 4.2.1.20
  (1S,2R)-1-C-(indol-3-yl)glycerol 3-phosphate + L-serine = D-glyceraldehyde 3-phosphate + L-tryptophan + H2O [RHEA:10532]
  Cofactors: pyridoxal 5'-phosphate
  Function: The beta subunit is responsible for the synthesis of L-tryptophan from indole and L-serine.
  Evidence for the pathway: by sequence model

Pathway: L-tryptophan biosynthesis (amino-acid biosynthesis) in Staphylococcus epidermidis (strain ATCC 12228 / FDA PCI 1200).
